Organism: Homo sapiens
Source: CORUM
Cell line: HeLa cells
Purification: anti tag coimmunoprecipitation
Reference: PMID 20147737

Subunits (3):
- WDR48 (WD repeat domain 48): WD repeat-containing protein 48
- WDR20 (WD repeat domain 20): WD repeat-containing protein 20
- USP12 (ubiquitin specific peptidase 12): Ubiquitin carboxyl-terminal hydrolase 12

Complex: WDR20-USP12-UAF1 complex
WDR20 has a stimulatory activity to the USP12·UAF1 complex. It is speculated that WDR20 serves as a specific adaptor subunit for recruiting specific substrates. This complex is not involved in the Fanconi anemia DNA repair pathway.
Functions: protein deubiquitination
